RHEA:35087: N'-monoacetylchitobiose-6'-phosphate + H2O = D-glucosamine + N-acetyl-D-glucosamine 6-phosphate

Left side:
- N'-monoacetylchitobiose-6'-phosphate [N'-monoacetylchitobiose-6'-phosphate(1−)]: CHEBI:71315; formula C14H26N2O13P, charge -1; SMILES CC(=O)N[C@H]1[C@H](O[C@H]2[C@H](O)[C@@H]([NH3+])C(O)O[C@@H]2CO)O[C@H](COP(=O)([O-])[O-])[C@@H](O)[C@@H]1O
- H2O [water]: CHEBI:15377; formula H2O, charge 0; SMILES O
Right side:
- D-glucosamine [2-ammonio-2-deoxy-D-glucopyranose]: CHEBI:58723; formula C6H14NO5, charge 1; SMILES [NH3+][C@H]1C(O)O[C@H](CO)[C@@H](O)[C@@H]1O
- N-acetyl-D-glucosamine 6-phosphate [N-acetyl-D-glucosamine 6-phosphate(2−)]: CHEBI:57513; formula C8H14NO9P, charge -2; SMILES CC(=O)N[C@H]1C(O)O[C@H](COP(=O)([O-])[O-])[C@@H](O)[C@@H]1O
Reaction SMILES (left to right): CC(=O)N[C@H]1[C@H](O[C@H]2[C@H](O)[C@@H]([NH3+])C(O)O[C@@H]2CO)O[C@H](COP(=O)([O-])[O-])[C@@H](O)[C@@H]1O.[H]O[H]>>[NH3+][C@H]1C(O)O[C@H](CO)[C@@H](O)[C@@H]1O.CC(=O)N[C@H]1C(O)O[C@H](COP(=O)([O-])[O-])[C@@H](O)[C@@H]1O
Status: approved, chemically balanced.
Cross-references: EcoCyc RXN0-7002; MetaCyc RXN0-7002

Literature: PMID:22797760
